St8sia4 (MGI:MGI:106018)
GO-CAM causal activity model. Organism: Mus musculus.

Annotated activities:
- St8sia4 has alpha-N-acetylneuraminate alpha-2,8-sialyltransferase activity [direct assay: PMID 8690732]